Organisms with evidence: Mesorhizobium loti, Pseudomonas sp. MA-1
Source: MetaCyc

Steps:
1. pyridoxamine + pyruvate <=> pyridoxal + L-alanine (EC 2.6.1.30)
   enzyme: pyridoxamine-pyruvate aminotransferase [Mesorhizobium loti], encoded by ppat (mlr6806); activated by pyridoxal 5'-phosphate (allosteric)
2. pyridoxine + oxygen => pyridoxal + hydrogen peroxide (EC 1.1.3.12)
   enzyme: pyridoxine 4-oxidase [Mesorhizobium loti], encoded by pno (Q988D6); cofactors: FAD
3. pyridoxal + NAD+ => 4-pyridoxolactone + NADH + H+ (EC 1.1.1.107)
   enzyme: pyridoxal 4-dehydrogenase [Mesorhizobium loti], encoded by pldh-t (mlr6807)
   follows step 1
4. H2O + 4-pyridoxolactone => H+ + 4-pyridoxate (EC 3.1.1.27)
   enzyme: 4-pyridoxolactonase [Mesorhizobium loti], encoded by mlr6805; cofactors: Zn2+; inhibited by 5-pyridoxolactone (competitive), Hg2+
5. 4-pyridoxate + an oxidized unknown electron carrier => 5-formyl-3-hydroxy-2-methylpyridine-4-carboxylate + a reduced unknown electron carrier (EC 1.1.99.42)
   enzyme: 4-pyridoxate dehydrogenase [Mesorhizobium loti], encoded by mlr6792; cofactors: FAD
6. 5-formyl-3-hydroxy-2-methylpyridine-4-carboxylate + H2O + NAD+ => 3-hydroxy-2-methylpyridine-4,5-dicarboxylate + NADH + 2 H+ (EC 1.2.1.100)
   enzyme: 5-formyl-3-hydroxy-2-methylpyridine 4-carboxylate 5-dehydrogenase [Mesorhizobium loti], encoded by mlr6793
7. 3-hydroxy-2-methylpyridine-4,5-dicarboxylate + H+ => 3-hydroxy-2-methylpyridine-5-carboxylate + CO2 (EC 4.1.1.51)
   enzyme: 3-hydroxy-2-methylpyridine-4,5-dicarboxylate 4-decarboxylase [Mesorhizobium loti], encoded by mlr6791; cofactors: Mn2+
   enzyme: 3-hydroxy-2-methylpyridine-4,5-dicarboxylate 4-decarboxylase, gene not recorded; cofactors: Mn2+
8. 3-hydroxy-2-methylpyridine-5-carboxylate + oxygen + NAD(P)H => E-2-(acetamidomethylidene)succinate + NAD(P)+ (EC 1.14.13.242)
   enzyme: 3-hydroxy-2-methylpyridinecarboxylate dioxygenase [Mesorhizobium loti], encoded by mlr6788; cofactors: FAD
   enzyme: 3-hydroxy-2-methylpyridinecarboxylate monooxygenase [Pseudomonas sp. MA-1], encoded by AF001965 (O08453); cofactors: FAD; inhibited by 6-methylnicotinate (competitive), 5-pyridoxate (competitive), p-chloromercuribenzoate
9. E-2-(acetamidomethylidene)succinate + 2 H2O + H+ => succinate semialdehyde + acetate + CO2 + ammonium (EC 3.5.1.29)
   enzyme: 2-(acetamidomethylene)succinate hydrolase [Mesorhizobium loti], encoded by aamsh1 (mlr6787)
   enzyme: α-(N-acetylaminomethylene)succiate hydrolase, gene not recorded

Genes (10): ppat, pno, pldh-t, mlr6805, mlr6792, mlr6793, mlr6791, mlr6788, AF001965, aamsh1

This is the pathway vitamin B6 degradation I

Identifier: PWY-5499
Synonyms: pyridoxine degradation; pyridoxamine degradation; pyridoxal degradation
Pathway class: Vitamin B6 Degradation
Expected taxonomic range: Bacteria
Key reactions: pyridoxal 4-dehydrogenase
